N-acetylmuramate degradation in Vibrio cholerae serotype O1 (strain ATCC 39315 / El Tor Inaba N16961)

Class: Amino-sugar metabolism

Member: N-acetylmuramic acid 6-phosphate etherase 1, gene murQ1 (VC_0206), UniProt Q9KVE0, EC 4.2.1.126
  N-acetyl-D-muramate 6-phosphate + H2O = N-acetyl-D-glucosamine 6-phosphate + (R)-lactate [RHEA:26410]
  Evidence for the pathway: by sequence model
Member: N-acetylmuramic acid 6-phosphate etherase 2, gene murQ2 (VC_0690), UniProt Q9KU39, EC 4.2.1.126
  N-acetyl-D-muramate 6-phosphate + H2O = N-acetyl-D-glucosamine 6-phosphate + (R)-lactate [RHEA:26410]
  Function: Specifically catalyzes the cleavage of the D-lactyl ether substituent of MurNAc 6-phosphate, producing GlcNAc 6-phosphate and D-lactate. Together with AnmK, is also required for the utilization of anhydro-N-acetylmuramic acid (anhMurNAc) either imported from the medium or derived from its own cell wall murein, and thus plays a role in cell wall recycling.
  Evidence for the pathway: by sequence model
